Pathway: protein ubiquitination
Organism: Drosophila melanogaster (Fruit fly) (part 2 of 2)

Class: Protein modification

Member: F-box/WD repeat-containing protein 7, gene ago, UniProt Q9VZF4
  Location: Nucleus
  Function: Substrate recognition component of a SCF (SKP1-CUL1-F-box protein) E3 ubiquitin-protein ligase complex which mediates the ubiquitination and subsequent proteasomal degradation of target proteins (By similarity). Probably recognizes and binds to phosphorylated target proteins (By similarity). In the wing and eye, negatively regulates cell growth and proliferation by mediating the degradation of Myc and cyclin E, respectively (PubMed:11565033, PubMed:15182669). Required for endocycles, but not mitosis in follicle cell epithelium (PubMed:15175253).
Member: Ubiquitin-conjugating enzyme E2 N, gene ben, UniProt P35128, EC 2.3.2.23
  S-ubiquitinyl-[E1 ubiquitin-activating enzyme]-L-cysteine + [E2 ubiquitin-conjugating enzyme]-L-cysteine = [E1 ubiquitin-activating enzyme]-L-cysteine + S-ubiquitinyl-[E2 ubiquitin-conjugating enzyme]-L-cysteine.
  Evidence for the pathway: by sequence model
Member: Kelch-like protein diablo, gene dbo, UniProt Q9VUU5
  Function: Probable substrate-specific adapter of an E3 ubiquitin-protein ligase complex which mediates the ubiquitination and subsequent proteasomal degradation of target proteins (By similarity). May have a role in synapse differentiation and growth.
  Evidence for the pathway: by similarity
Member: Protein deltex, gene dx, UniProt Q23985, EC 2.3.2.27
  S-ubiquitinyl-[E2 ubiquitin-conjugating enzyme]-L-cysteine + [acceptor protein]-L-lysine = [E2 ubiquitin-conjugating enzyme]-L-cysteine + N(6)-ubiquitinyl-[acceptor protein]-L-lysine.
  Location: Cytoplasm. Endosome, multivesicular body
  Function: Regulator of Notch signaling, a signaling pathway involved in cell-cell communications that regulates a broad spectrum of cell-fate determinations. Mainly acts as a positive regulator of Notch, but it may also act as a negative regulator, depending on the developmental and cell context. Mediates the antineural activity of Notch. May function as a ubiquitin ligase protein in the Notch pathway. Regulates the sorting and degradation of N/Notch via an ESCRT-III dependent endolysosomal pathway (PubMed:22162134).
Member: Ubiquitin-conjugating enzyme E2-17 kDa, gene eff, UniProt P25867, EC 2.3.2.23
  S-ubiquitinyl-[E1 ubiquitin-activating enzyme]-L-cysteine + [E2 ubiquitin-conjugating enzyme]-L-cysteine = [E1 ubiquitin-activating enzyme]-L-cysteine + S-ubiquitinyl-[E2 ubiquitin-conjugating enzyme]-L-cysteine.
  Function: Catalyzes the covalent attachment of ubiquitin to other proteins. Mediates the selective degradation of short-lived and abnormal proteins. Required for proper telomere behavior during cell divisions and possibly for ubiquitination of proteins involved in postmeiotic stages of spermatogenesis. Deletion mutations are lethal in homozygotes.
  Evidence for the pathway: by sequence model
Member: E3 ubiquitin-protein ligase goliath, gene gol, UniProt Q06003, EC 2.3.2.27
  S-ubiquitinyl-[E2 ubiquitin-conjugating enzyme]-L-cysteine + [acceptor protein]-L-lysine = [E2 ubiquitin-conjugating enzyme]-L-cysteine + N(6)-ubiquitinyl-[acceptor protein]-L-lysine. PMID:23353890
  Location: Endosome membrane; Single-pass type I membrane protein
  Evidence for the pathway: experimental (PMID:23353890)
Member: E3 ubiquitin-protein ligase Godzilla, gene gzl, UniProt Q9VI20, EC 2.3.2.27
  S-ubiquitinyl-[E2 ubiquitin-conjugating enzyme]-L-cysteine + [acceptor protein]-L-lysine = [E2 ubiquitin-conjugating enzyme]-L-cysteine + N(6)-ubiquitinyl-[acceptor protein]-L-lysine. PMID:23353890, PMID:26974662
  Location: Endosome membrane; Single-pass type I membrane protein
  Evidence for the pathway: experimental (PMID:23353890)
Member: E3 ubiquitin-protein ligase highwire, gene hiw, UniProt Q9NB71, EC 2.3.2.33
  [E2 ubiquitin-conjugating enzyme]-S-ubiquitinyl-L-cysteine + [acceptor protein]-L-threonine = [E2 ubiquitin-conjugating enzyme]-L-cysteine + [acceptor protein]-3-O-ubiquitinyl-L-threonine.
  Location: Synapse. Cell projection, axon
  Function: Atypical E3 ubiquitin-protein ligase which specifically mediates ubiquitination of threonine and serine residues on target proteins, instead of ubiquitinating lysine residues (By similarity). Shows esterification activity towards both threonine and serine, with a preference for threonine, and acts via two essential catalytic cysteine residues that relay ubiquitin to its substrate via thioester intermediates (By similarity). Required in the presynaptic motoneuron to down-regulate the levels of wnd and restrain synaptic terminal growth at the neuromuscular junction (NMJ) together with Rae1 and Fsn (PubMed:10839352, PubMed:17697379, PubMed:21874015).
  Evidence for the pathway: by similarity
Member: E3 ubiquitin-protein ligase hyd, gene hyd, UniProt P51592, EC 2.3.2.26
  S-ubiquitinyl-[E2 ubiquitin-conjugating enzyme]-L-cysteine + [acceptor protein]-L-lysine = [E2 ubiquitin-conjugating enzyme]-L-cysteine + N(6)-ubiquitinyl-[acceptor protein]-L-lysine. PMID:32339205
  Location: Nucleus. Cytoplasm
  Evidence for the pathway: experimental (PMID:28689657, PMID:32339205)
Member: Protein lethal(2)denticleless, gene l(2)dtl, UniProt Q24371
  Location: Cytoplasm
  Function: Substrate-specific adapter of a DCX (DDB1-CUL4-X-box) E3 ubiquitin-protein ligase complex required for cell cycle control. The DCX(DTL) complex, also named CRL4(CDT2) complex, mediates the polyubiquitination and subsequent degradation of E2f during S phase. E2f degradation is necessary to ensure proper development. Substrates require their interaction with PCNA for their polyubiquitination: substrates interact with PCNA via their PIP-box, leading to recruit the DCX(DTL) complex.
Member: Protein mahjong, gene mahj, UniProt Q9W2F2
  Location: Nucleus
  Function: Probable substrate recognition component of tsome E3 ubiquitin-protein ligase complex (By similarity). Plays a key role in cell competition via its interaction with l(2)gl.
Member: E3 ubiquitin-protein ligase mind-bomb, gene mib1, UniProt Q9VUX2, EC 2.3.2.27
  S-ubiquitinyl-[E2 ubiquitin-conjugating enzyme]-L-cysteine + [acceptor protein]-L-lysine = [E2 ubiquitin-conjugating enzyme]-L-cysteine + N(6)-ubiquitinyl-[acceptor protein]-L-lysine.
  Location: Cytoplasm. Cytoplasm, cell cortex
Member: E3 ubiquitin-protein ligase msl-2, gene msl-2, UniProt P50534, EC 2.3.2.27
  S-ubiquitinyl-[E2 ubiquitin-conjugating enzyme]-L-cysteine + [acceptor protein]-L-lysine = [E2 ubiquitin-conjugating enzyme]-L-cysteine + N(6)-ubiquitinyl-[acceptor protein]-L-lysine. PMID:21726816, PMID:23084834, PMID:28510597
  Location: Nucleus. Chromosome
  Function: Limiting component of the male-specific lethal (MSL) histone acetyltransferase complex, a multiprotein complex essential for elevating transcription of the single X chromosome in the male (X chromosome dosage compensation) (PubMed:18724933, PubMed:23084835, PubMed:23870142, PubMed:27580037, PubMed:31320325, PubMed:33208948, PubMed:7588059, PubMed:7781064, PubMed:7796814). The MSL complex specifically associates with the single X chromosome in males and mediates formation of H4K16ac, promoting a two-fold activation of X chromosome (PubMed:16543150). Msl-2 is only produced in males, constituting the limiting component of the MSL complex (PubMed:7781064). Within the MSL complex, msl-2 mediates the selective binding to the X chromosome and recruitment of the MSL complex via two different mechanisms (PubMed:18724933, PubMed:20139418, PubMed:25452275, PubMed:27580037, PubMed:31320325, PubMed:33208948, PubMed:37602401). Recognizes DNA motifs that are enriched on X chromosome, named PionX sites, which are characterized by sequence features and distinct DNA conformation (base roll) (PubMed:18724933, PubMed:25452275, PubMed:27580037, PubMed:31320325, PubMed:37602401). Specific recognition of the X chromosome is also mediated by the formation of a gel-like state: msl-2 undergoes liquid-liquid phase separation upon binding to roX1 and roX2 non-coding RNAs, leading to nucleate the MSL complex on the X chromosome (PubMed:33208948). Msl-2 is also required for translation and/or stability of msl-1 in males (PubMed:7588059, PubMed:7781064, PubMed:7796814). Also acts as an E3 ubiquitin ligase: in complex with msl-1, mediates ubiquitination of histone H2B at 'Lys-34' (H2BK34Ub) (PubMed:21726816). Also catalyzes ubiquitination of msl-1, msl-3 and mof components of the MSL complex (PubMed:23084834, PubMed:28510597).
  Evidence for the pathway: experimental (PMID:21726816, PMID:23084834, PMID:28510597)
Member: Protein cereblon, gene ohgt, UniProt Q9VH36
  Location: Nucleus
  Function: Substrate recognition component of a DCX (DDB1-CUL4-X-box) E3 protein ligase complex that mediates the ubiquitination and subsequent proteasomal degradation of target proteins (Probable). Has an essential role in mediating growth by negatively regulating insulin signaling (PubMed:27702999). It also has a role in maintaining presynaptic function in the neuromuscular junction synapses of third-instar larvae (PubMed:29530986).
  Evidence for the pathway: by similarity
Member: E3 ubiquitin-protein ligase parkin, gene park, UniProt Q7KTX7, EC 2.3.2.31
  [E2 ubiquitin-conjugating enzyme]-S-ubiquitinyl-L-cysteine + [acceptor protein]-L-lysine = [E2 ubiquitin-conjugating enzyme]-L-cysteine + [acceptor protein]-N(6)-ubiquitinyl-L-lysine. PMID:17456438, PMID:20194754, PMID:23770917, PMID:24901221
  Regulation: In the autoinhibited state the side chain of Phe-481 inserts into a hydrophobic groove in RING-0, occluding the ubiquitin acceptor site Cys-449, whereas the REP repressor element binds RING-1 and blocks its E2-binding site (By similarity). Activation of park requires 2 steps: (1) phosphorylation at Ser-94 by Pink1 and (2) binding to phosphorylated ubiquitin, leading to unlock repression of the catalytic Cys-449 by the RING-0 region via an allosteric mechanism and converting park to its fully-active form (PubMed:18957282, PubMed:20194754, PubMed:24901221, PubMed:25474007, PubMed:27906179). According to another report, phosphorylation at Ser-94 by Pink1 is not essential for activation and only binding to phosphorylated ubiquitin is essential to unlock repression (By similarity).
  Location: Mitochondrion. Cytoplasm, cytosol
  Function: E3 ubiquitin-protein ligase which accepts ubiquitin from E2 ubiquitin-conjugating enzymes in the form of a thioester and then directly transfers the ubiquitin to targeted substrates, such as Paris, Marf, Opa1, Miro, pnut, Septin1, Tom20 and porin (PubMed:16002472, PubMed:17456438, PubMed:20194754, PubMed:23770917, PubMed:24192653, PubMed:24901221, PubMed:25474007, PubMed:27906179, PubMed:31714929, PubMed:32047033, PubMed:32138754). Mediates monoubiquitination as well as 'Lys-6', 'Lys-11', 'Lys-48'-linked and 'Lys-63'-linked polyubiquitination of substrates, depending on the context (PubMed:18957282, PubMed:23650379, PubMed:24901221, PubMed:25474007, PubMed:27906179, PubMed:31714929, PubMed:32047033). Protects against mitochondrial dysfunction during cellular stress, by acting downstream of Pink1, to coordinate mitochondrial quality control mechanisms that remove and replace dysfunctional mitochondrial components (PubMed:12642658, PubMed:15073152, PubMed:16672980, PubMed:16672981, PubMed:17123504, PubMed:18230723, PubMed:18443288, PubMed:18799731, PubMed:18957282, PubMed:20194754, PubMed:20496123, PubMed:23509287, PubMed:24192653, PubMed:24901221, PubMed:25474007, PubMed:27906179, PubMed:29497364, PubMed:32047033). Depending on the severity of mitochondrial damage and/or dysfunction, activity ranges from preventing apoptosis and stimulating mitochondrial biogenesis to regulating mitochondrial dynamics and eliminating severely damaged mitochondria via mitophagy (PubMed:12642658, PubMed:15073152, PubMed:16002472, PubMed:16672980, PubMed:16672981, PubMed:17123504, PubMed:18230723, PubMed:18443288, PubMed:18799731, PubMed:18957282, PubMed:20194754, PubMed:20496123, PubMed:23509287, PubMed:24192653, PubMed:24901221, PubMed:25474007, PubMed:27906179, PubMed:29497364, PubMed:32047033). Appears to be particularly important in maintaining the physiology and function of cells with high energy demands that are undergoing stress or altered metabolic environment, including spermatids, muscle cells and neurons such as the dopaminergic (DA) neurons (PubMed:12642658, PubMed:15073152, PubMed:16002472, PubMed:16672980, PubMed:17123504, PubMed:18799731, PubMed:20483372, PubMed:22396657, PubMed:24901221, PubMed:28435104, PubMed:29497364, PubMed:31714929). Activation and recruitment onto the outer membrane of damaged/dysfunctional mitochondria (OMM) requires Pink1-mediated phosphorylation of both park and ubiquitin (PubMed:18230723, PubMed:18799731, PubMed:18957282, PubMed:20194754, PubMed:22396657, PubMed:24901221, PubMed:25474007, PubMed:27906179). In depolarized mitochondria, mediates the decision between mitophagy or preventing apoptosis by inducing either the poly- or monoubiquitination of porin/VDAC; polyubiquitination of porin promotes mitophagy, while monoubiquitination of porin decreases mitochondrial calcium influx which ultimately inhibits apoptosis (PubMed:32047033). When cellular stress results in irreversible mitochondrial damage, promotes the autophagic degradation of dysfunctional depolarized mitochondria (mitophagy) by promoting the ubiquitination of mitochondrial proteins (PubMed:16672980, PubMed:16672981, PubMed:18957282, PubMed:20194754, PubMed:23509287, PubMed:24192653, PubMed:25474007, PubMed:29497364). Preferentially assembles 'Lys-6'-, 'Lys-11'- and 'Lys-63'-linked polyubiquitin chains following mitochondrial damage, leading to mitophagy (PubMed:23650379, PubMed:32047033). In developing tissues, inhibits JNK-mediated apoptosis by negatively regulating bsk transcription (PubMed:16002472, PubMed:20496123). The Pink1-park pathway also promotes fission and/or inhibits fusion of damaged mitochondria by mediating the ubiquitination and subsequent degradation of proteins involved in mitochondrial fusion/fission such as Marf, Opa1 and fzo (PubMed:17123504, PubMed:18230723, PubMed:18443288, PubMed:18799731, PubMed:20194754, PubMed:23650379, PubMed:24192653, PubMed:24901221, PubMed:29497364). This prevents the refusion of unhealthy mitochondria with the healthy mitochondrial network and/or initiates mitochondrial fragmentation facilitating their later engulfment by autophagosomes (PubMed:17123504, PubMed:18230723, PubMed:18443288, PubMed:18799731, PubMed:20194754, PubMed:23650379, PubMed:24192653, PubMed:24901221, PubMed:29497364). Regulates motility of damaged mitochondria by phosphorylating Miro which likely promotes its park-dependent degradation by the proteasome; in motor neurons, this inhibits mitochondrial intracellular anterograde transport along the axons which probably increases the chance of the mitochondria being eliminated in the soma (PubMed:22396657). The Pink1-park pathway is also involved in mitochondrial regeneration processes such as promoting mitochondrial biogenesis, activating localized mitochondrial repair, promoting selective turnover of mitochondrial proteins and initiating the mitochondrial import of endogenous proteins (PubMed:16672980, PubMed:20496123, PubMed:20869429, PubMed:23509287, PubMed:23650379, PubMed:24192653, PubMed:25565208, PubMed:29497364). Involved in mitochondrial biogenesis via the ubiquitination of transcriptional repressor Paris which leads to its subsequent proteasomal degradation and allows activation of the transcription factor srl (PubMed:23509287, PubMed:29497364, PubMed:32138754). Promotes localized mitochondrial repair by activating the translation of specific nuclear-encoded mitochondrial RNAs (nc-mtRNAs) on the mitochondrial surface, including several key electron transport chain component nc-mtRNAs (PubMed:23509287, PubMed:25565208).
  Evidence for the pathway: experimental (PMID:17456438, PMID:20194754, PMID:23770917, PMID:24901221)
Member: DNA damage-binding protein 1, gene pic, UniProt Q9XYZ5
  Location: Cytoplasm. Nucleus
  Function: Protein, which is both involved in DNA repair and protein ubiquitination, as part of the UV-DDB complex and DCX (DDB1-CUL4-X-box) complexes, respectively (By similarity). Core component of the UV-DDB complex (UV-damaged DNA-binding protein complex), a complex that recognizes UV-induced DNA damage and recruit proteins of the nucleotide excision repair pathway (the NER pathway) to initiate DNA repair (By similarity). The UV-DDB complex preferentially binds to cyclobutane pyrimidine dimers (CPD), 6-4 photoproducts (6-4 PP), apurinic sites and short mismatches (By similarity). Also functions as a component of numerous distinct DCX (DDB1-CUL4-X-box) E3 ubiquitin-protein ligase complexes which mediate the ubiquitination and subsequent proteasomal degradation of target proteins (By similarity). The functional specificity of the DCX E3 ubiquitin-protein ligase complex is determined by the variable substrate recognition component recruited by DDB1 (By similarity). Required for degradation of gig (PubMed:18381890). Required for genomic stability in the face of endogenous DNA lesions and for the response to MMS-induced DNA damage (PubMed:16428319). Required for normal wing development (PubMed:16428319).
  Evidence for the pathway: by similarity
Member: Protein roadkill, gene rdx, UniProt Q9VFP2
  Location: Nucleus
  Function: Involved in segment polarity. In complex with gft/CUL3, promotes ubiquitination of ci and its subsequent degradation by the proteasome, which results in hh signaling attenuation. This regulation may be important during eye formation for proper packing of ommatidia into a hexagonal array.
Member: E3 ubiquitin-protein ligase sina, gene sina, UniProt P21461, EC 2.3.2.27
  S-ubiquitinyl-[E2 ubiquitin-conjugating enzyme]-L-cysteine + [acceptor protein]-L-lysine = [E2 ubiquitin-conjugating enzyme]-L-cysteine + N(6)-ubiquitinyl-[acceptor protein]-L-lysine.
  Location: Cytoplasm. Nucleus
  Function: E3 ubiquitin-protein ligase that is required for specification of R7 photoreceptor cell fate in the eye by mediating the ubiquitination and subsequent proteasomal degradation of Tramtrack (ttk) (PubMed:11526076, PubMed:12215542, PubMed:18160715, PubMed:9267026, PubMed:9267027). E3 Ubiquitin ligases accept ubiquitin from an E2 ubiquitin-conjugating enzyme in the form of a thioester and then directly transfers the ubiquitin to targeted substrates (PubMed:12215542). Acts via the formation of a complex with ebi and phyl that ubiquitinates the transcription repressor ttk, a general inhibitor of photoreceptor differentiation, in a subset of photoreceptor cells in the eye, leading to the differentiation of cells into neurons (PubMed:11526076, PubMed:12215542, PubMed:9267026, PubMed:9267027). Also involved in external sensory organ development (PubMed:11526076).
Member: Probable E3 ubiquitin-protein ligase sinah, gene sinah, UniProt Q8T3Y0, EC 2.3.2.27
  S-ubiquitinyl-[E2 ubiquitin-conjugating enzyme]-L-cysteine + [acceptor protein]-L-lysine = [E2 ubiquitin-conjugating enzyme]-L-cysteine + N(6)-ubiquitinyl-[acceptor protein]-L-lysine.
  Function: E3 ubiquitin-protein ligase that mediates ubiquitination and subsequent proteasomal degradation of target proteins. The adapter phyl is required to direct the degradation of the two isoforms of the transcriptional repressor Tramtrack (Ttk). E3 ubiquitin ligases accept ubiquitin from an E2 ubiquitin-conjugating enzyme in the form of a thioester and then directly transfers the ubiquitin to targeted substrates. It probably triggers the ubiquitin-mediated degradation of different substrates. A phyl-independent mechanism of degradation exists for isoform beta of ttk that involves motifs in the C-terminus of ttk.
Member: E3 ubiquitin-protein ligase HRD1, gene sip3, UniProt Q95SP2, EC 2.3.2.27
  S-ubiquitinyl-[E2 ubiquitin-conjugating enzyme]-L-cysteine + [acceptor protein]-L-lysine = [E2 ubiquitin-conjugating enzyme]-L-cysteine + N(6)-ubiquitinyl-[acceptor protein]-L-lysine.
  Location: Endoplasmic reticulum membrane; Multi-pass membrane protein
Member: Ubiquitin-conjugating enzyme E2 C, gene vih, UniProt Q9VTY6, EC 2.3.2.23, 2.3.2.24
  S-ubiquitinyl-[E1 ubiquitin-activating enzyme]-L-cysteine + [E2 ubiquitin-conjugating enzyme]-L-cysteine = [E1 ubiquitin-activating enzyme]-L-cysteine + S-ubiquitinyl-[E2 ubiquitin-conjugating enzyme]-L-cysteine.
  S-ubiquitinyl-[E1 ubiquitin-activating enzyme]-L-cysteine + [acceptor protein]-L-lysine = [E1 ubiquitin-activating enzyme]-L-cysteine + N(6)-monoubiquitinyl-[acceptor protein]-L-lysine.
  Location: Cytoplasm. Cytoplasm, cytoskeleton, microtubule organizing center, centrosome
  Function: Catalyzes the covalent attachment of ubiquitin to other proteins. Acts as an essential factor of the anaphase promoting complex/cyclosome (APC/C), a cell cycle-regulated ubiquitin ligase that controls progression through mitosis. Acts by initiating polyubiquitin chains on APC/C substrates, leading to the degradation of APC/C substrates by the proteasome and promoting mitotic exit.
  Evidence for the pathway: by sequence model
